# coagulation factor VIII
KEGG ortholog K03899
Symbol: F8

[Pathways]
  Complement and coagulation cascades (map04610)

[Diseases]
  Hemophilia (H00219)
  Inherited thrombophilia (H00223)

[Genes in model organisms]
  Homo sapiens (human): F8
  Mus musculus (house mouse): F8
  Rattus norvegicus (rat): F8
  Danio rerio (zebrafish): f8

[References]
  Mutch NJ et al. Model thrombi formed under flow reveal the role of factor XIII-mediated cross-linking in resistance to fibrinolysis. J Thromb Haemost 8:2017-24 (2010) doi:10.1111/j.1538-7836.2010.03963.x
